Compound: dTDP-3-amino-2,3,6-trideoxy-4-keto-D-glucose
KEGG compound C12318
Also called: dTDP-3-amino-2,3,6-trideoxy-D-threo-hexopyranos-4-ulose; dTDP-3-amino-4-oxo-2,3,6-trideoxy-D-glucose; dTDP-3-amino-4-keto-2,3,6-trideoxy-D-glucose

[Properties]
Formula: C16H25N3O13P2
Exact mass: 529.0863
Mol weight: 529.33

[Reactions]
dTDP-3-amino-2,3,6-trideoxy-4-keto-D-glucose + S-Adenosyl-L-methionine <=> dTDP-3-amino-2,3,6-trideoxy-C-methyl-D-erythro-hexopyranos-4-ulose + S-Adenosyl-L-homocysteine (R06627)
dTDP-3,4-dioxo-2,6-dideoxy-D-glucose + L-Glutamate <=> dTDP-3-amino-2,3,6-trideoxy-4-keto-D-glucose + 2-Oxoglutarate (R06631, EC 2.6.1.-)
2 S-Adenosyl-L-methionine + dTDP-3-amino-2,3,6-trideoxy-4-keto-D-glucose <=> 2 S-Adenosyl-L-homocysteine + dTDP-3-N,N-dimethylamino-2,3,6-trideoxy-4-keto-D-glucose (R11045, EC 2.1.1.-)
dTDP-3-amino-2,3,6-trideoxy-4-keto-D-glucose <=> dTDP-3-amino-4-oxo-2,3,6-trideoxy-L-allose (R11138)

[Pathways]
Staurosporine biosynthesis (map00404)
Polyketide sugar unit biosynthesis (map00523)
Biosynthesis of vancomycin group antibiotics (map01055)
Metabolic pathways (map01100)
Biosynthesis of secondary metabolites (map01110)
Biosynthesis of nucleotide sugars (map01250)

[Modules]
dTDP-L-megosamine biosynthesis (M00800)

[Cross-references]
PubChem: 582708
ChEBI: 32332
J-GLOBAL: J1.464.416D
